2-(2,4-dichloro-5-oxofuran-2-yl)propanoate (cpd32351) in ModelSEED biochemistry

formula C7H5Cl2O4, charge -1, mass 224.02; SMILES CC(C(=O)[O-])C1(Cl)C=C(Cl)C(=O)O1; InChIKey BPZDQHNUFMZFMW-UHFFFAOYSA-M

MetaCyc CPD-18475

Formed in:
- H+ + 3,5-Dichloro-2-methylmuconate => 2-(2,4-dichloro-5-oxofuran-2-yl)propanoate (rxn46386)
Consumed in:
- 2-(2,4-dichloro-5-oxofuran-2-yl)propanoate <=> H+ + Cl- + 2-Chloro-5-methyl-cis-dienelactone (rxn47375)